EC 4.1.1.18: lysine decarboxylase (BRENDA) (part 3 of 4)
Reaction: L-lysine = cadaverine + CO2

Protein in Vibrio parahaemolyticus: studied in [Yamamoto 1991]; VP2890 (Q87KT6) (several acid adapted and nonadapted strains, gene cadA or VP2890) [Tanaka 2007]
Natural substrates and products in Vibrio parahaemolyticus: L-Lys -> ? (inducible enzyme) [Yamamoto 1991]
Substrates and products in Vibrio parahaemolyticus: delta-Hydroxylysine -> 1,5-Diamino-2-hydroxypentane + CO2 (17% of the activity with L-Lys) [Yamamoto 1991]; L-Lys -> Cadaverine + CO2 [Yamamoto 1991]; S-Aminoethyl-L-Cys -> 1-Amino-2-(S-aminoethyl)mercaptoethane + CO2 (23% of the activity with L-Lys) [Yamamoto 1991]
Cofactors in Vibrio parahaemolyticus: pyridoxal 5'-phosphate (required as cofactor) [Yamamoto 1991]
Activators (+) in Vibrio parahaemolyticus: the enzyme is encoded in an acid-induced operon [Tanaka 2007]
Inhibitors (-) in Vibrio parahaemolyticus: 6-aminohexanoate [Yamamoto 1991]; alpha-Difluoromethylcadaverine [Yamamoto 1991]; alpha-Monofluoromethylcadaverine [Yamamoto 1991]; alpha-Trifluoromethylcadaverine [Yamamoto 1991]
KM in Vibrio parahaemolyticus: 3.2 mM for L-Lys [Yamamoto 1991]
Specific activity in Vibrio parahaemolyticus: lysine decarboxylase-dependent acid-tolerance assays, overview [Tanaka 2007]
Variants in Vibrio parahaemolyticus: construction of a cadA gene-inactivated strain from wild-type strain V02-64, serotype O3:K, by a plasmid integrated in its chromosome, single crossing over, acid resistance of the mutant strain at pH 4.0 in phosphate buffer is weaker than in the parental strain [Tanaka 2007]
Subunits in Vibrio parahaemolyticus: heptamer (7 * 79000, SDS-PAGE) [Yamamoto 1991]
Molecular weight in Vibrio parahaemolyticus: 79000 Da (7 * 79000, SDS-PAGE) [Yamamoto 1991]; 531000 Da (gel filtration) [Yamamoto 1991]
pH optimum in Vibrio parahaemolyticus: 5.5 [Yamamoto 1991]; survival of acid adapted and nonadpted strains at pH 5.5 and pH 7.5, 30°C, overview [Tanaka 2007]
pH range in Vibrio parahaemolyticus: 4.5-7 (pH 4.5: about 35% of maximal activity, pH 7.0: about 60% of maximal activity) [Yamamoto 1991]
Temperature optimum in Vibrio parahaemolyticus: 45-50 °C [Yamamoto 1991]
Temperature range in Vibrio parahaemolyticus: 20-80 °C (20°C: about 25% of maximal activity, 80°C: about 95% of maximal activity) [Yamamoto 1991]
Thermal stability in Vibrio parahaemolyticus: 80 °C (pH 5.5, 10 min, 35% loss of activity) [Yamamoto 1991]
Stability in Vibrio parahaemolyticus: dithiothreitol is required for stabilization during purification and storage [Yamamoto 1991]; pyridoxal 5'-phosphate is indispensable for stability [Yamamoto 1991]
Cloning in Vibrio parahaemolyticus: gene cadA from strain V02-64, DNA and amino acid sequence, and gene cluster and intergenic region determination and analysis, subcloning in Escherichia coli, quantitative analysis of lysine decarboxylase expression levels dependent on acid conditions at pH 4.0-7.5, primer extension analysis, the gene encoding the enzyme is located in an acid-induced operon, overview, cadA mRNA exhibited about 40fold greater expression at pH 5.0 than at pH 5.5, in cells exposed to pH 7.5, the cadA transcript shows the largest quantity under all conditions, the amount of cadA single transcript is nearly 100fold higher than the polycistronic cadBA transcript for each pH condition [Tanaka 2007]

Protein in Klebsiella aerogenes: EAE_11730 (A0A0H3FP92) (i.e. Enterobacter aerogenes) [Kim 2015b]; A0A094XEM2, EAE_11730 (A0A0H3FP92) (EAE_11730 (A0A0H3FP92): i.e. Enterobacter aerogenes) [Kim 2016]
Natural substrates and products in Klebsiella aerogenes: L-lysine -> cadaverine + CO2 [Kim 2015b, Kim 2016]; whole-cell bioconversion by Klebsiella pneumoniae lysine decaarboxylase LdcC is markedly lower than that of Klebsiella pneumoniae lysine decarboxylase CadA in Klebsiella pneumoniae cells and in transformed Escherichia coli cells [Kim 2016]
Substrates and products in Klebsiella aerogenes: evaluation of a simple assay method, a colorimetric assay with pH indicator, applied for monitoring and quantifying the liquid-based enzyme reaction in biotransformation of decarboxylase in a high-throughput way, modification of a pH indicator-based assay on solid agar medium [Kim 2015b]; L-lysine -> cadaverine + CO2 (optimal at 0.25 M lysine) [Kim 2016]; enzyme CadA is very substrate specific and shows only very low activity with ornithine and no activity with arginine and diaminopimelate [Kim 2016]; enzyme LdcC is very substrate specific and shows only very low activity with ornithine and no activity with arginine and diaminopimelate [Kim 2016]
Cofactors in Klebsiella aerogenes: pyridoxal 5'-phosphate [Kim 2015b, Kim 2016]
KM in Klebsiella aerogenes: 7.7 mM for L-lysine (pH 6.0, 37°C, recombinant enzyme) [Kim 2016]
kcat in Klebsiella aerogenes: 0.98 s-1 for L-lysine (pH 6.0, 37°C, recombinant enzyme) [Kim 2016]
kcat/KM in Klebsiella aerogenes: 0.12 mM-1 s-1 for L-lysine (pH 6.0, 37°C, recombinant enzyme) [Kim 2016]
Variants in Klebsiella aerogenes: whole-cell bioconversion by Klebsiella pneumoniae lysine decarboxylase LdcC is markedly lower than that of Klebsiella pneumoniae lysine decaarboxylase CadA in Klebsiella pneumoniae cells and in transformed Escherichia coli cells [Kim 2016]; whole-cell bioconversion by Klebsiella pneumoniae lysine decarboxylase LdcC is markedly lower than that of Klebsiella pneumoniae lysine decarboxylase CadA in Klebsiella pneumoniae cells and in transformed Escherichia coli cells [Kim 2016]
pH optimum in Klebsiella aerogenes: 8 (assay at) [Kim 2015b]; 7 (recombinant enzyme) [Kim 2016]
Temperature optimum in Klebsiella aerogenes: 30 °C (assay at) [Kim 2015b]; 37 °C (recombinant enzyme) [Kim 2016]
Temperature range in Klebsiella aerogenes: 20-50 °C (recombinant enzyme, over 50% of maximal activity within this range, profile overview) [Kim 2016]
Cloning in Klebsiella aerogenes: gene ldcC, recombinant expression in Escherichia coli strain BL21(DE3), optimization of conditions for enzyme overexpression, e.g. with respect to pH, cadaverine concentration, and IPTG concentration, overview [Kim 2015b]; gene cadA, sequence comparisons and phylogenetic analysis, recombinant functional expression of His-tagged enzyme in Escherichia coli strain BL21(DE3), the activity of purified CadA from Klebsiella pneumoniae is lower than that of CadA from Escherichia coli, the activity of Klebsiella pneumoniae CadA in whole-cell bioconversion is comparable to that of Escherichia coli CadA, resulting in 90% lysine conversion of L-lysine to cadaverine with cofactor pyridoxal 5'-phosphate [Kim 2016]; gene ldcC, sequence comparisons and phylogenetic analysis, recombinant expression of His-tagged enzyme in Escherichia coli strain BL21(DE3) [Kim 2016]
Purification in Klebsiella aerogenes: recombinant His-tagged enzyme from Escherichia coli strain BL21(DE3) by nickel affinity chromatography [Kim 2016]
Names used in Klebsiella aerogenes: ldcC [Kim 2015b, Kim 2016]; CadA [Kim 2016]

Protein in Klebsiella oxytoca: studied in [Li 2014, Li 2016b]; A0A0H3H393 [Li 2016a]
Natural substrates and products in Klebsiella oxytoca: L-lysine -> cadaverine + CO2 [Li 2014, Li 2016a, Li 2016b]
Cofactors in Klebsiella oxytoca: pyridoxal 5'-phosphate [Li 2014, Li 2016a, Li 2016b]
Metals and ions in Klebsiella oxytoca: Mg2+ (activates) [Li 2016a]
Inhibitors (-) in Klebsiella oxytoca: Ca2+ [Li 2016a]; Fe2+ [Li 2016a]; Zn2+ [Li 2016a]
Variants in Klebsiella oxytoca: biotransformation of cadaverine using a lysine decarboxylase from Klebsiella oxytoca expressed in Escherichia coli. Codon optimization of the gene encoding the enzyme is carried on for the heterologous expression in Escherichia coli, which leads to a system that converts more than 24% lysine-HCl to cadaverine compared to the same system expressing CadA, overview. The final optimized system converts lysine-HCl to cadaverine at a conversion rate of 0.133%/min/g [Li 2014]; identification of mutant Ldc-co with increased lysine decarboxylase ability. Codon optimization of the gene encoding the enzyme is carried on for the heterologous expression in Escherichia coli. Identification of mutant lysine decarboxylase enzymes with enhanced cadaverine-production ability. Together, these modifications increase cadaverine production in the system by 50%, and the system has a yield of 80% from lysine-HCl, the system to produce cadaverine using the lysine decarboxylase from Klebsiella oxytoca performs at a level that is competitive with the traditional systems using the Escherichia coli lysine decarboxylases in both lab-scale and batch fermentation conditions. Generation of several mutant strains and evaluation, overview [Li 2016b]
Subunits in Klebsiella oxytoca: x * 80000, recombinant enzyme [Li 2016a]
pH optimum in Klebsiella oxytoca: 5.5 (recombinant enzyme) [Li 2016a]
pH range in Klebsiella oxytoca: 5.5-8 (maximal activity at pH 5.5, 30% of maximal activity at pH 8.0) [Li 2016a]
Temperature optimum in Klebsiella oxytoca: 55 °C (recombinant enzyme) [Li 2016a]
Cloning in Klebsiella oxytoca: gene ldc, recombinant expression of wild-type enzyme and codon-optimized enzyme in Escherichia coli K-12 resulting in strains LN18 and LN20, respectively. Batch and fed-batch production of Klebsiella oxytoca lysine decarboxylase from several modifed strains, overview [Li 2014]; gene lysA, recombinant enzyme overexpression in Escherichia coli strain LN18 [Li 2016a]; gene ldc, recombinant expression of codon-optimized enzyme in Escherichia coli K-12 resulting in strain LN20, optimizing the sequence located in the region of the ribosome-binding site in order to enhance translation efficiency further improves the system, subcloning in Escherichia coli TOP10 cells. Batch and fed-batch production of Klebsiella oxytoca lysine decarboxylase from several modifed strains, overview [Li 2016b]
Application in Klebsiella oxytoca: synthesis (the enzyme can be used for synthesis of cadaverine, a biogenic amine, that has the potential to become an important platform chemical for the production of industrial polymers, such as polyamides, polyurethanes, and nylon. Nylon is one of the most commonly used polymers, and cadaverine has the potential to substitute hexamethylenediamine to produce nylon-5,4, nylon-5,6, nylon-5,10, or nylon-5,12) [Li 2014]; synthesis (the enzyme can be used for synthesis of cadaverine, a biogenic amine, that has the potential to become an important platform chemical for the production of industrial polymers, such as polyamides and polyurethanes) [Li 2016a]
Names used in Klebsiella oxytoca: LDC [Li 2014, Li 2016b]; LysA [Li 2016a]

Protein in Geobacillus thermodenitrificans: studied in [Jeong 2016]
Natural substrates and products in Geobacillus thermodenitrificans: L-lysine -> cadaverine + CO2 [Jeong 2016]
Substrates and products in Geobacillus thermodenitrificans: L-lysine -> cadaverine + CO2 [Jeong 2016]
Cofactors in Geobacillus thermodenitrificans: pyridoxal 5'-phosphate [Jeong 2016]
Function in Geobacillus thermodenitrificans: compared to the activity of lysine/ornithine decarboxylase from Selenomonas ruminantium and from Vibrio vulnificus, the cadaverine producing activity of enzyme gtLDC is severalfold reduced [Jeong 2016]
Subunits in Geobacillus thermodenitrificans: x * 54800, recombinant His6-tagged enzyme, SDS-PAGE [Jeong 2016]
Temperature optimum in Geobacillus thermodenitrificans: 60 assay at [Jeong 2016]
Cloning in Geobacillus thermodenitrificans: gene gtLDC, recombinant expression of C-terminally His6-tagged enzyme in Escherichia coli strain BL21(DE3), subcloning in Escherichia coli strain DH5alpha [Jeong 2016]
Purification in Geobacillus thermodenitrificans: recombinant C-terminally His6-tagged enzyme from Escherichia coli strain BL21(DE3) by nickel affinity chromatography [Jeong 2016]
Application in Geobacillus thermodenitrificans: synthesis the enzyme can potentially be used for synthesis and production of cadaverine. Cadaverine is a promising chemical platform that has a variety of applications, including the production of polyamides, polyurethanes, chelating agents, and additives. In particular, it is relevant for the production of bio-based nylon, which can be used to replace conventional polyamides from petrochemical routes. Whereas Nylon 66 is a polymer composed of hexamethylenediamine and adipic acid, Nylon 56 is a polymer that is produced by the co-polymerization of cadaverine and adipic acid [Jeong 2016]
Names used in Geobacillus thermodenitrificans: gtLDC [Jeong 2016]
pH Optimum in Geobacillus thermodenitrificans: 7 recombinant enzyme [Jeong 2016]
pH Range in Geobacillus thermodenitrificans: 8 9 enzyme gtLDC does not exhibit effective activity in alkaline pH conditions, the conversion rate of about 8% is similar at pH 8.0 and pH 9.0, no activity at pH 10.0 [Jeong 2016]

Protein in Morus alba: A0A2Z4EVE5 [Wang 2018]
Natural substrates and products in Morus alba: L-lysine -> cadaverine + CO2 [Wang 2018]
Cofactors in Morus alba: pyridoxal 5'-phosphate [Wang 2018]
KM in Morus alba: 0.0192 mM for L-lysine (recombinant His-tagged enzyme, pH 8.0, 37°C) [Wang 2018]
Function in Morus alba: physiological function (lysine decarboxylase MaLDC is involved in the biosynthesis of DNJ alkaloids. 1-Deoxynojirimycin (DNJ) is the main bioactive compound of Morus alba and has pharmacological effects in humans, including blood sugar level regulation and antiviral activity. The enzyme expression is correlated with DNJ content in leaves) [Wang 2018]
Source tissue in Morus alba: leaf [Wang 2018]
Subunits in Morus alba: x * 24000, recombinant His-tagged enzyme, SDS-PAGE [Wang 2018]
pH optimum in Morus alba: 8 (assay at) [Wang 2018]
Temperature optimum in Morus alba: 37 °C (assay at) [Wang 2018]
Cloning in Morus alba: gene ldc, DNA and amino acid sequence determination and analysis, sequence comparisons and phylogenetic tree, recombinant expression of the soluble His-tagged enzyme in Escherichia coli strain BL21(DE3), quantitative real-time reverse transcription PCR enzyme expression analysis [Wang 2018]
Purification in Morus alba: recombinant soluble His-tagged enzyme from Escherichia coli strain BL21(DE3) by nickel affinity chromatography and dialysis [Wang 2018]
Names used in Morus alba: LDC [Wang 2018]; MaLDC [Wang 2018]

Protein in Heimia salicifolia: studied in [Pelosi 1986]
Substrates and products in Heimia salicifolia: L-Lys -> Cadaverine + CO2 [Pelosi 1986]
Cofactors in Heimia salicifolia: pyridoxal 5'-phosphate [Pelosi 1986]
Inhibitors (-) in Heimia salicifolia: Ca2+ [Pelosi 1986]; diethyldithiocarbamic acid [Pelosi 1986]; Fe2+ [Pelosi 1986]; Fe3+ [Pelosi 1986]
KM in Heimia salicifolia: 1.25 mM for L-Lys [Pelosi 1986]
Source tissue in Heimia salicifolia: callus [Pelosi 1986]; cell culture [Pelosi 1986]; shoot [Pelosi 1986]
pH optimum in Heimia salicifolia: 8.3 [Pelosi 1986]

Protein in Ligilactobacillus saerimneri 30a: studied in [Romano 2013]
Substrates and products in Ligilactobacillus saerimneri 30a: L-lysine -> cadaverine + CO2 [Romano 2013]; no substrates: lysine, 2,4-diaminobutanoate, arginine [Romano 2013]
KM in Ligilactobacillus saerimneri 30a: 12.7 mM for L-lysine (pH 5.5, 37°C) [Romano 2013]
kcat in Ligilactobacillus saerimneri 30a: 1.68 s-1 for L-lysine (pH 5.5, 37°C) [Romano 2013]
kcat/KM in Ligilactobacillus saerimneri 30a: 0.13 mM-1 s-1 for L-lysine (pH 5.5, 37°C) [Romano 2013]
Function in Ligilactobacillus saerimneri 30a: physiological function (Lactobacillus saerimneri 30a contains a three-component decarboxylation system consisting of ornithine decarboxylase, lysine decarboxylase and a transporter catalyzing both lysine/cadaverine and ornithine/putrescine exchange) [Romano 2013]
Subunits in Ligilactobacillus saerimneri 30a: x * 85000, SDS-PAGE [Romano 2013]
Molecular weight in Ligilactobacillus saerimneri 30a: 85000 Da (x * 85000, SDS-PAGE) [Romano 2013]
pH optimum in Ligilactobacillus saerimneri 30a: 5.2 [Romano 2013]
pH range in Ligilactobacillus saerimneri 30a: 5-5.5 (narrow) [Romano 2013]
Temperature optimum in Ligilactobacillus saerimneri 30a: 37 °C [Romano 2013]

Protein in Streptomyces coelicolor: desA (Q9L072) [Burrell 2012]
Substrates and products in Streptomyces coelicolor: L-2,4-diaminobutanoate -> 1,3-diaminopropane + CO2 [Burrell 2012]; L-lysine -> 1,5-diaminopentane + CO2 (best substrate) [Burrell 2012]; L-ornithine -> 1,4-diaminobutane + CO2 [Burrell 2012]
KM in Streptomyces coelicolor: 0.058 mM for L-lysine (pH 7.5, 30°C) [Burrell 2012]; 1.3 mM for L-2,4-diaminobutanoate (pH 7.5, 30°C) [Burrell 2012]
kcat in Streptomyces coelicolor: 0.052 s-1 for L-2,4-diaminobutanoate (pH 7.5, 30°C) [Burrell 2012]
kcat/KM in Streptomyces coelicolor: 40 mM-1 s-1 for L-2,4-diaminobutanoate (pH 7.5, 30°C) [Burrell 2012]; 690 mM-1 s-1 for L-lysine (pH 7.5, 30°C) [Burrell 2012]
Function in Streptomyces coelicolor: physiological function (enzyme is involved in NRPS-independent siderophore biosynthesis) [Burrell 2012]
Names used in Streptomyces coelicolor: DesA [Burrell 2012]

Protein in Burkholderia sp.: bifunctional L-lysine oxidase/decarboxylase [Sugawara 2014]
Substrates and products in Burkholderia sp.: L-lysine -> cadaverine + CO2 (enzyme is a bifunctional L-lysine oxidase/decarboxylase, the decarboxylation reaction takes place 150 times faster than the oxidation reaction) [Sugawara 2014]
Cofactors in Burkholderia sp.: pyridoxal 5'-phosphate (enzyme solution exhibits absorption maxima at 279 and 415 nm, and the ratio of absorbance value at 415 nm to that at 279 nm i 0.158) [Sugawara 2014]
KM in Burkholderia sp.: 0.84 mM for L-lysine (pH 7, 30°C) [Sugawara 2014]
Subunits in Burkholderia sp.: dimer (2 * 76500, SDS-PAGE) [Sugawara 2014]
Molecular weight in Burkholderia sp.: 76500 Da (2 * 76500, SDS-PAGE) [Sugawara 2014]; 150000 Da (gel filtration) [Sugawara 2014]
pH optimum in Burkholderia sp.: 6 [Sugawara 2014]
pI in Burkholderia sp.: 4.5 (isoelectric focusing) [Sugawara 2014]
Names used in Burkholderia sp.: L-Lys-OD [Sugawara 2014]

Protein in Ulmus pumila: studied in [Kmiec 2018]
Natural substrates and products in Ulmus pumila: L-lysine -> cadaverine + CO2 [Kmiec 2018]
Cofactors in Ulmus pumila: pyridoxal 5'-phosphate [Kmiec 2018]
Function in Ulmus pumila: metabolism (changes in the contents of plant biogenic amines (putrescine, cadaverine, spermidine, tryptamine, spermine and histamine) and key enzymes of their biosynthesis, i.e. lysine decarboxylase (LDC), tyrosine decarboxylase, and ornithine decarboxylase (ODC) in galls and other parts of Siberian elm (Ulmus pumila) leaves during the galling process caused by the aphid Tetraneura ulmi first instar larvae, overview) [Kmiec 2018]
Source tissue in Ulmus pumila: leaf [Kmiec 2018]; LDC activity in healthy, aphid-damaged, or healthy parts of the damaged leaves is highest at the initial phase, especially in galls. The enzyme activity drops after the initial stage. Activity profile overview [Kmiec 2018]; plant gall (caused by the aphid Tetraneura ulmi in Siberian elm leaves) [Kmiec 2018]
pH optimum in Ulmus pumila: 5.6 (assay at) [Kmiec 2018]
Temperature optimum in Ulmus pumila: 30 °C (assay at) [Kmiec 2018]
Names used in Ulmus pumila: LDC [Kmiec 2018]

Protein in Vibrio vulnificus: gene cadA [Kim 2006]
Natural substrates and products in Vibrio vulnificus: L-lysine -> cadaverine + CO2 [Kim 2006]
Activators (+) in Vibrio vulnificus: the enzyme is upregulated by CadC in response to acid stress, and is also induced by SoxR in response to superoxide stress, SoxR binds directly to the promoter region of the cadBA operon, coding for a lysine-cadaverine antiporter, CadB, and the lysine decarboxylase CadA [Kim 2006]
Specific activity in Vibrio vulnificus: pH-dependent enzyme activities, overview [Kim 2006]
Variants in Vibrio vulnificus: a lack of cadaverine caused by mutation in cadA results in low tolerance to oxidative stress compared to the wild type, cadaverine, which neutralizes the external medium, also appears to scavenge superoxide radicals, since increasing cellular cadaverine by elevating the gene dosage of cadBA significantly diminished the induction of Mn-containing superoxide dismutase under methyl viologen-induced oxidative stress, overview [Kim 2006]
pH optimum in Vibrio vulnificus: 5-7.5 (assay at, transcription of cadBA in a pH-dependent manner, overview) [Kim 2006]
Temperature optimum in Vibrio vulnificus: 30 °C (assay at) [Kim 2006]
Cloning in Vibrio vulnificus: gene cadA, encoded in the cadBA operon, also coding for a lysine-cadaverine antiporter, CadB, expression of cadA in Escherichia coli strain S17-1 and S17-1lambdapir, transcription of cadBA in a pH-dependent manner, overview [Kim 2006]
Names used in Vibrio vulnificus: CadA [Kim 2006]

Protein in Burkholderia thailandensis: studied in [Kim 2015b]
Natural substrates and products in Burkholderia thailandensis: L-lysine -> cadaverine + CO2 [Kim 2015b]
Substrates and products in Burkholderia thailandensis: evaluation of a simple assay method, a colorimetric assay with pH indicator, applied for monitoring and quantifying the liquid-based enzyme reaction in biotransformation of decarboxylase in a high-throughput way, modification of a pH indicator-based assay on solid agar medium [Kim 2015b]
Cofactors in Burkholderia thailandensis: pyridoxal 5'-phosphate [Kim 2015b]
pH optimum in Burkholderia thailandensis: 8 (assay at) [Kim 2015b]
Temperature optimum in Burkholderia thailandensis: 30 °C (assay at) [Kim 2015b]
Cloning in Burkholderia thailandensis: gene ldcC, recombinant expression in Escherichia coli strain BL21(DE3), optimization of conditions for enzyme overexpression, e.g. with respect to pH, cadaverine concentration, and IPTG concentration, overview [Kim 2015b]
Names used in Burkholderia thailandensis: ldcC [Kim 2015b]

Protein in Lupinus luteus: studied in [Schoofs 1983]
Substrates and products in Lupinus luteus: L-Lys -> Cadaverine + CO2 [Schoofs 1983]
Source tissue in Lupinus luteus: flower [Schoofs 1983]; leaf [Schoofs 1983]; pod [Schoofs 1983]; root [Schoofs 1983]; stem [Schoofs 1983]

Protein in Lupinus polyphyllus: studied in [Schoofs 1983, Hartmann 1980]
Natural substrates and products in Lupinus polyphyllus: L-Lys -> ? (enzyme activity is positively correlated with the chlorophyll content during leaf regreening. The enzyme is an integrated part of the alkaloid specific biosynthetic sequence) [Schoofs 1983]
Substrates and products in Lupinus polyphyllus: L-Lys -> Cadaverine + CO2 [Schoofs 1983, Hartmann 1980]
KM in Lupinus polyphyllus: 0.76 mM for L-Lys [Hartmann 1980]
Localisation in Lupinus polyphyllus: chloroplast [Hartmann 1980]
Source tissue in Lupinus polyphyllus: leaf [Schoofs 1983, Hartmann 1980]
pH optimum in Lupinus polyphyllus: 8 [Hartmann 1980]

Protein in Baptisia australis: wild indigo [Schoofs 1983]
Substrates and products in Baptisia australis: L-Lys -> Cadaverine + CO2 [Schoofs 1983]
Source tissue in Baptisia australis: leaf [Schoofs 1983]; pod [Schoofs 1983]; root [Schoofs 1983]; stem [Schoofs 1983]

Protein in Phaseolus vulgaris: studied in [Schoofs 1983]
Substrates and products in Phaseolus vulgaris: L-Lys -> Cadaverine + CO2 [Schoofs 1983]
Source tissue in Phaseolus vulgaris: flower [Schoofs 1983]; leaf [Schoofs 1983]; root [Schoofs 1983]; stem [Schoofs 1983]

Protein in Escherichia coli K-12 / MG1655: cadA (P0A9H3), ldcC (P52095) [Shin 2018]; cadA (P0A9H3) [Kim 2015a]; ldcC (P52095) [Kim 2015b]
Natural substrates and products in Escherichia coli K-12 / MG1655: L-lysine -> cadaverine + CO2 [Shin 2018, Kim 2015a, Kim 2015b]; optimization of direct lysine decarboxylase biotransformation of lysine to cadaverine for cadaverine production with whole-cell biocatalysts at high lysine concentration. Consumption of 91% lysine and conversion of about 80% lysine to cadaverine at 0.025 mM pyridoxal 5'-phosphate and 1.75 M lysine in 500 mM sodium acetate buffer, pH 6.0 [Kim 2015a]
Substrates and products in Escherichia coli K-12 / MG1655: evaluation of a simple assay method, a colorimetric assay with pH indicator, applied for monitoring and quantifying the liquid-based enzyme reaction in biotransformation of decarboxylase in a high-throughput way, modification of a pH indicator-based assay on solid agar medium [Kim 2015b]

Protein in Klebsiella aerogenes ATCC 13048 / DSM 30053 / JCM 1235 / KCTC 2190 / NBRC 13534 / NCIMB 10102 / NCTC 10006: EAE_11730 (A0A0H3FP92) (i.e. Enterobacter aerogenes) [Kim 2015b, Kim 2016]
Natural substrates and products in Klebsiella aerogenes ATCC 13048 / DSM 30053 / JCM 1235 / KCTC 2190 / NBRC 13534 / NCIMB 10102 / NCTC 10006: L-lysine -> cadaverine + CO2 [Kim 2015b, Kim 2016]; whole-cell bioconversion by Klebsiella pneumoniae lysine decaarboxylase LdcC is markedly lower than that of Klebsiella pneumoniae lysine decarboxylase CadA in Klebsiella pneumoniae cells and in transformed Escherichia coli cells [Kim 2016]
Substrates and products in Klebsiella aerogenes ATCC 13048 / DSM 30053 / JCM 1235 / KCTC 2190 / NBRC 13534 / NCIMB 10102 / NCTC 10006: evaluation of a simple assay method, a colorimetric assay with pH indicator, applied for monitoring and quantifying the liquid-based enzyme reaction in biotransformation of decarboxylase in a high-throughput way, modification of a pH indicator-based assay on solid agar medium [Kim 2015b]; L-lysine -> cadaverine + CO2 (optimal at 0.25 M lysine) [Kim 2016]; enzyme LdcC is very substrate specific and shows only very low activity with ornithine and no activity with arginine and diaminopimelate [Kim 2016]

Protein in Escherichia coli B / ATCC 11303: studied in [Boeker 1983, Sabo 1974b]
Natural substrates and products in Escherichia coli B / ATCC 11303: L-Lys -> ? (inducible enzyme) [Sabo 1974b]
Substrates and products in Escherichia coli B / ATCC 11303: delta-Hydroxylysine -> 1,5-Diamino-2-hydroxypentane + CO2 (25% of the activity with L-Lys) [Boeker 1983, Sabo 1974b]; L-Lys -> Cadaverine + CO2 [Boeker 1983, Sabo 1974b]; S-Aminoethyl-L-Cys -> 1-Amino-2-(S-aminoethyl)mercaptoethane + CO2 (15% of the activity with L-Lys) [Boeker 1983, Sabo 1974b]

Protein in Vibrio parahaemolyticus AQ 3627: studied in [Yamamoto 1991]
Natural substrates and products in Vibrio parahaemolyticus AQ 3627: L-Lys -> ? (inducible enzyme) [Yamamoto 1991]
Substrates and products in Vibrio parahaemolyticus AQ 3627: delta-Hydroxylysine -> 1,5-Diamino-2-hydroxypentane + CO2 (17% of the activity with L-Lys) [Yamamoto 1991]; L-Lys -> Cadaverine + CO2 [Yamamoto 1991]; S-Aminoethyl-L-Cys -> 1-Amino-2-(S-aminoethyl)mercaptoethane + CO2 (23% of the activity with L-Lys) [Yamamoto 1991]

Protein in Secale cereale x Triticum aestivum: winter triticale, cultivars Witon and Tornado [Sempruch 2010]
Expression in Secale cereale x Triticum aestivum: down-regulated (the Sitobion avenae feeding on triticale cultivar Tornado causes a decrease in the LCD activity with exception of root tissue after two weeks of feeding. In case of cultivar Witon reduction of LCD activity is observed only durig initial period of Sitobion avenae feeding) [Sempruch 2010]
Source tissue in Secale cereale x Triticum aestivum: leaf [Sempruch 2010]; root [Sempruch 2010]
Names used in Secale cereale x Triticum aestivum: LDC [Sempruch 2010]

References:
[Pelosi 1986] Pelosi, L.A.; Rother, A.; Edwards, J.M. Lysine decarboxylase activity and alkaloid production in Heimia salicifolia cultures (1986), Phytochemistry, 25, 2315-2319.
[Schoofs 1983] Schoofs, G.; Teichmann, S.; Hartmann, T.; Wink, M. Lysine decarboxylase in plants and its integration in quinolizidine alkaloid biosynthesis (1983), Phytochemistry, 22, 65-69.
[Boeker 1983] Boeker, E.A.; Fischer, E.H. Lysine decarboxylase (Escherichia coli B) (1983), Methods Enzymol., 94, 180-184.
[Hartmann 1980] Hartmann, T.; Schoofs, G.; Wink, M. A chloroplast-localized lysine decarboxylase of Lupinus polyphyllus: the first enzyme in the biosynthetic pathway of quinolizidine alkaloids (1980), FEBS Lett., 115, 35-38.
[Sabo 1974b] Sabo, D.L.; Boeker, E.A.; Byers, B.; Waron, H.; Fischer, E.H. Purification and physical properties of inducible Escherichia coli lysine decarboxylase (1974), Biochemistry, 13, 662-670.
[Yamamoto 1991] Yamamoto, S.; Imamura, T.; Kusaba, K.; Shinoda, S. Purification and some properties of inducible lysine decarboxylase from Vibrio parahaemolyticus (1991), Chem. Pharm. Bull., 39, 3067-3070.
[Tanaka 2007] Tanaka, Y.; Kimura, B.; Takahashi, H.; Watanabe, T.; Obata, H.; Kai, A.; Morozumi, S.; Fujii, T. Lysine decarboxylase of Vibrio parahaemolyticus: kinetics of transcription and role in acid resistance (2007), J. Appl. Microbiol., 104, 1283-1293.
[Kim 2006] Kim, J.S.; Choi, S.H.; Lee, J.K. Lysine decarboxylase expression by Vibrio vulnificus is induced by SoxR in response to superoxide stress (2006), J. Bacteriol., 188, 8586-8592.
[Sempruch 2010] Sempruch, C.; Leszczynski, B.; Wojcicka, A.; Makosz, M.; Matok, H.; Chrzanowski, G. Changes in activity of lysine decarboxylase in winter triticale in response to grain aphid feeding (2010), Acta Biol. Hung., 61, 512-515.
[Romano 2013] Romano, A.; Trip, H.; Lolkema, J.S.; Lucas, P.M. Three-component lysine/ornithine decarboxylation system in Lactobacillus saerimneri 30a (2013), J. Bacteriol., 195, 1249-1254.
[Sugawara 2014] Sugawara, A.; Matsui, D.; Takahashi, N.; Yamada, M.; Asano, Y.; Isobe, K. Characterization of a pyridoxal-5'-phosphate-dependent L-lysine decarboxylase/oxidase from Burkholderia sp. AIU 395 (2014), J. Biosci. Bioeng., 118, 496-501.
[Burrell 2012] Burrell, M.; Hanfrey, C.C.; Kinch, L.N.; Elliott, K.A.; Michael, A.J. Evolution of a novel lysine decarboxylase in siderophore biosynthesis (2012), Mol. Microbiol., 86, 485-499.
[Shin 2018] Shin, J.; Joo, J.C.; Lee, E.; Hyun, S.M.; Kim, H.J.; Park, S.J.; Yang, Y.H.; Park, K. Characterization of a whole-cell biotransformation using a constitutive lysine decarboxylase from Escherichia coli for the high-level production of cadaverine from industrial grade L-lysine (2018), Appl. Biochem. Biotechnol., 185, 909-924 .
[Li 2014] Li, N.; Chou, H.; Yu, L.; Xu, Y. Cadaverine production by heterologous expression of Klebsiella oxytoca lysine decarboxylase (2014), Biotechnol. Bioprocess Eng., 19, 965-972 .
[Kmiec 2018] Kmiec, K.; Sempruch, C.; Chrzanowski, G.; Czerniewicz, P. The effect of Tetraneura ulmi L. galling process on the activity of amino acid decarboxylases and the content of biogenic amines in Siberian elm tissues (2018), Bull. Entomol. Res., 108, 69-76 .
[Li 2016a] Li, N.; Yu, L.; Xu, Y. Heterologous expression and characterization of Klebsiella oxytoca lysine decarboxylase (2016), Chin. J. Biotechnol., 32, 527-531 .
[Li 2016b] Li, N.; Chou, H.; Xu, Y. Improved cadaverine production from mutant Klebsiella oxytoca lysine decarboxylase (2016), Eng. Life Sci., 16, 299-305 .
[Kim 2015a] Kim, H.J.; Kim, Y.H.; Shin, J.H.; Bhatia, S.K.; Sathiyanarayanan, G.; Seo, H.M.; Choi, K.Y.; Yang, Y.H.; Park, K. Optimization of direct lysine decarboxylase biotransformation for cadaverine production with whole-cell biocatalysts at high lysine concentration (2015), J. Microbiol. Biotechnol., 25, 1108-1113 .
[Kim 2015b] Kim, Y.H.; Sathiyanarayanan, G.; Kim, H.J.; Bhatia, S.K.; Seo, H.M.; Kim, J.H.; Song, H.S.; Kim, Y.G.; Park, K.; Yang, Y.H. A Liquid-based colorimetric assay of lysine decarboxylase and its application to enzymatic assay (2015), J. Microbiol. Biotechnol., 25, 2110-2115 .
[Kim 2016] Kim, J.H.; Kim, H.J.; Kim, Y.H.; Jeon, J.M.; Song, H.S.; Kim, J.; No, S.Y.; Shin, J.H.; Choi, K.Y.; Park, K.M.; Yang, Y.H. Functional study of lysine decarboxylases from Klebsiella pneumoniae in Escherichia coli and application of whole cell bioconversion for cadaverine production (2016), J. Microbiol. Biotechnol., 26, 1586-1592 .
[Jeong 2016] Jeong, S.; Yeon, Y.; Choi, E.; Byun, S.; Cho, D.; Kim, I.; Kim, Y. Alkaliphilic lysine decarboxylases for effective synthesis of cadaverine from L-lysine (2016), Korean J. Chem. Engin., 33, 1530-1533 .
[Wang 2018] Wang, D.; Zhao, L.; Jiang, J.; Liu, J.; Wang, D.; Yu, X.; Wei, Y.; Ouyang, Z. Cloning, expression, and functional analysis of lysine decarboxylase in mulberry (Morus alba L.) (2018), Protein Expr. Purif., 151, 30-37 .